Organism: Mus musculus
Source: CORUM 5.0

Subunits:
Isl1
Jak1
Stat3

Complex: Isl1-Jak1-Stat3 complex